Trehalose
Bos taurus, Comparative Toxicogenomics Database, MeSH D014199

Trehalose results in increased stability of protein modified form:
- PAEP (PMID 12755705)

Interactions in context:
- Trehalose inhibits the reaction [Guanidine results in decreased stability of PAEP protein modified form] (PMID 12755705)
